A431
Organism: Homo sapiens
Source: CSPA celltype, cell type

Members (418):
- ABCA1, ACE, ACTN4, ACVR2A, ADAM10, ADAM15, ADAM17, ADCY3, ADCY9, ADGRA3, ADGRE2, ADGRE5, ADGRF1, ADGRG1, ADGRG2, ADGRG6, ADGRL2, AKAP11, ALCAM, ALPP, ANGPT1, ANO6, ANO9, ANTXR1, AOC3, APLP2, APMAP, APOH, ASPH, ATP1A1, ATP1B1, ATP1B3, ATP6AP1, ATP6V0A1, ATRN, AXL, B3GNT2, B4GALT3, BCAM, BIRC6, BMPR2, BSG, BST2, BTN2A1, C1orf159, CADM1, CADM4, CALU, CANX, CCDC126
- CCT4, CD109, CD151, CD274, CD276, CD28, CD36, CD40, CD44, CD46, CD47, CD48, CD5, CD53, CD55, CD58, CD59, CD63, CD74, CD79A, CD80, CD82, CD83, CDCP1, CDH1, CDH2, CEACAM1, CELSR1, CELSR2, CEMIP2, CHST6, CLCN2, CLDND1, CLEC2D, CLMP, CLPTM1, CNNM4, COL12A1, COL1A2, COL6A2, COL6A6, COLEC12, COLGALT1, COLGALT2, CPD, CSF1, CSF2RB, DAG1, DCBLD1, DCBLD2
- DCN, DISP2, DMTF1, DNASE1L1, DSC2, DSG2, ECE1, EEF1A1, EEF1D, EFNA5, EFNB2, EGFR, ELANE, ELFN1, ELFN2, ELOVL4, EMC1, EMP1, EMP3, ENTPD1, ENTPD2, EPCAM, EPHA1, EPHA2, EPHA3, EPHB2, EPHB4, ERBB2, ERBB3, EXTL3, F11R, F3, F5, FAM174B, FAM234A, FAS, FAT1, FAT4, FBN1, FGFR1, FGFR3, FLNA, FOLR1, GABRB3, GBA1, GDPD5, GFAP, GGT1, GGT5, GLG1
- GNS, GOLM1, GOLM2, GP5, GPC1, GPNMB, GPR107, GPR155, GPR39, GRID1, HLA-A, HLA-C, HLA-DQB1, HLA-F, HNRNPK, HS2ST1, HSP90B1, HSPA8, HSPD1, HSPG2, HYOU1, ICAM1, ICAM2, ICAM5, ICOSLG, IFNAR1, IFNGR1, IGF1R, IGF2R, IGFBP3, IGHM, IGSF1, IGSF3, IGSF8, IL10RB, IL17D, IL17RA, IL18R1, IL1R2, IL1RAP, IL1RL2, IL6ST, INHBE, INSR, INTS12, ITFG1, ITGA1, ITGA2, ITGA3, ITGA5
- ITGA6, ITGAV, ITGB1, ITGB4, ITGB5, ITGB6, ITGB8, KIRREL1, KITLG, L1CAM, LAMA3, LAMA4, LAMA5, LAMB1, LAMB3, LAMC1, LAMC2, LAMP1, LAMP2, LGALS3BP, LIFR, LNPEP, LRP1, LRP11, LRRC15, LRRC8A, LRRC8B, LTBR, LTF, LY75, LYPD3, M6PR, MAN2A1, MARCKS, MELTF, MERTK, MET, MFAP4, MGAT5, MICA, MICB, MILR1, MME, MPZL1, MPZL2, MRC2, MST1R, MUC16, MUC4, MYH9
- MYORG, NCAM1, NCAM2, NCLN, NCSTN, NECTIN1, NEO1, NOCT, NOTCH1, NOTCH2, NPC1, NPTN, NRP1, NRP2, NT5E, NUP210, ORM1, OSMR, P2RY8, P4HA1, PACC1, PCDH20, PCYOX1, PECAM1, PFN1, PGAP6, PIEZO1, PIGS, PKM, PLAU, PLAUR, PLD3, PLOD3, PLPP1, PLPP2, PLXNA1, PLXNB1, PLXNB2, PLXNC1, PLXND1, PRNP, PROCR, PROM2, PSAP, PTGFRN, PTGIR, PTPRF, PTPRG, PTPRJ, PTPRK
- PTTG1IP, PVR, PXDN, RAB5C, RCN1, ROR1, RPL17, RPL18, RPL3, RPL32, RTN4, RTN4R, RYK, S1PR2, S1PR5, SCARA3, SCARB1, SCARB2, SDK2, SEC22B, SEMA3C, SEMA4B, SEMA7A, SERPINA1, SERPINF1, SERPINH1, SEZ6L2, SIGLEC5, SIGLEC9, SLAMF1, SLAMF6, SLC12A2, SLC12A6, SLC19A1, SLC19A2, SLC1A3, SLC1A4, SLC1A5, SLC22A4, SLC22A5, SLC26A2, SLC29A1, SLC29A2, SLC2A1, SLC38A1, SLC38A9, SLC39A10, SLC39A14, SLC39A6, SLC3A2
- SLC43A3, SLC44A1, SLC44A2, SLC46A1, SLC4A7, SLC6A6, SLC6A8, SLC6A9, SLC7A1, SLC9A7, SLCO3A1, SLCO4A1, SLIT3, SLITRK2, SMPDL3B, SORCS1, SORCS2, SORT1, SPPL2A, ST14, STEAP4, STT3A, STT3B, SUCO, SULF2, SUSD2, SYPL1, TACSTD2, TENM3, TFPI, TFRC, TGFB1, TGFBR2, THBD, THBS1, THY1, TLR4, TM9SF3, TMED9, TMEM200B, TMEM248, TMEM30A, TMEM30B, TMEM87A, TMEM9, TNC, TNFRSF21, TPBG, TRAP1, TRHDE
- TRPV2, TSPAN1, TSPAN13, TSPAN15, TSPAN3, TSPAN6, TTYH3, TUBB, ULBP2, UQCRC2, VASN, VIM, VNN1, VNN2, VTN, YBX1, YBX3, ZNF844